Organism: Homo sapiens
Source: miRTarBase
Content: experimentally tested microRNA to target interactions; genes are those of the organism named

Weak evidence from HITS-CLIP, PMID 19536157 (7):
- LDLRAD4 (low density lipoprotein receptor class A domain containing 4)
- CACFD1 (calcium channel flower domain containing 1)
- ABHD12 (abhydrolase domain containing 12, lysophospholipase)
- RAB15 (RAB15, member RAS oncogene family)
- SLC4A2 (solute carrier family 4 member 2)
- PIGQ (phosphatidylinositol glycan anchor biosynthesis class Q)
- CDH5 (cadherin 5)

Weak evidence from HITS-CLIP, PMID 22927820 (1):
- PKD1 (polycystin 1, transient receptor potential channel interacting)

Weak evidence from HITS-CLIP, PMID 23313552 (7):
GDPD5, FLOT2, KLHL15, NIF3L1, NUP35, OTUD5, PHLDA2

Weak evidence from HITS-CLIP, PMID 23824327 (8):
ABCC12, ABLIM1, CYCS, FOXI2, LLGL1, SMOC2, THBD, VDAC2

Weak evidence from PAR-CLIP, PMID 20371350 (6):
- ATOX1 (antioxidant 1 copper chaperone)
- CPNE5 (copine 5)
- DLC1 (DLC1 Rho GTPase activating protein)
- HSPB6 (heat shock protein family B (small) member 6)
- POGK (pogo transposable element derived with KRAB domain)
- TRIM29 (tripartite motif containing 29)

Weak evidence from PAR-CLIP, PMID 21572407 (1):
HOXA3

Weak evidence from PAR-CLIP, PMID 22012620 (2):
CRIPTO3, MTRNR2L5

Weak evidence from PAR-CLIP, PMID 22100165 (2):
SEMA5A, CCND3

Weak evidence from PAR-CLIP, PMID 22291592 (2):
MAP1LC3B, PNMA8B

Weak evidence from PAR-CLIP, PMID 23592263 (43):
LY6E VCL ADCY9 OTUB1 FAM131B GLG1 NFASC PDP2 MARK2 PDPR ARID3A AGO2 TFAP2B IGFBP4 TECPR2 ABT1 TNFAIP1 NECAP1 CANX BRSK2 PACSIN1 CLASP1 SRGAP1 CDK6 CAVIN1
SFT2D2 CPLX1 AMER1 RTL8C LAMA5 HACD2 BICRAL HOXD3 MSI1 RAB5B DPH2 SEMA7A AKAP11 GXYLT2 NDOR1 SKI RTL8A ID3

Weak evidence from PAR-CLIP, PMID 26701625 (32):
- FBXL19 (F-box and leucine rich repeat protein 19)
- IFITM3 (interferon induced transmembrane protein 3)
- NFIC (nuclear factor I C)
- MLLT1 (MLLT1 super elongation complex subunit)
- PGAM5 (PGAM family member 5, mitochondrial serine/threonine protein phosphatase)
- FKBP8 (FKBP prolyl isomerase 8)
- TBL3 (transducin beta like 3)
- LMNB2 (lamin B2)
- REXO1 (RNA exonuclease 1 homolog)
- CLUH (CLUH binding protein of NUMT mRNA)
- CAPN15 (calpain 15)
- TRPV2 (transient receptor potential cation channel subfamily V member 2)
- ZBTB46 (zinc finger and BTB domain containing 46)
- MAP4 (microtubule associated protein 4)
- PTPRJ (protein tyrosine phosphatase receptor type J)
- PPP2R5D (protein phosphatase 2 regulatory subunit B'delta)
- PDLIM5 (PDZ and LIM domain 5)
- HSP90B1 (heat shock protein 90 beta family member 1)
- STK35 (serine/threonine kinase 35)
- NGFR (nerve growth factor receptor)
- MAFG (MAF bZIP transcription factor G)
- SOCS7 (suppressor of cytokine signaling 7)
- SFN (stratifin)
- PHF21A (PHD finger protein 21A)
- RANGAP1 (Ran GTPase activating protein 1)
- PDGFB (platelet derived growth factor subunit B)
- CRABP2 (cellular retinoic acid binding protein 2)
- SBNO1 (strawberry notch homolog 1)
- LARP1 (La ribonucleoprotein 1, translational regulator)
- POLR2E (RNA polymerase II, I and III subunit E)
- PEX26 (peroxisomal biogenesis factor 26)
- FEM1A (fem-1 homolog A)

Weak evidence from PAR-CLIP, PMID 27292025 (17):
MNT, GALNS, SALL1, HNRNPA3, KLF13, CAPZA1, PSENEN, UBBP4, PCBD1, MDK, HES6, MEAF6, MIEF2, CORO7, POU4F1, MCRIP2, TOR2A

microRNA: hsa-miR-6132
